Relations of Homo sapiens ASMTL in Comparative Toxicogenomics Database, through Pathway Commons
Pathway Commons computed the links between genes from records about chemicals. Many just mean that two genes share a chemical or a treatment in the cited papers.

ASMTL has its expression controlled by FGF2 [PMID 37664457]; NOG [PMID 27188386].
ASMTL is affected by 17beta-estradiol [PMID 22574217]; 5-aza-2'-deoxycytidine [PMID 17330099, 23300844]; Copper [PMID 24690739]; FR900359 [PMID 37730182]; Selenium [PMID 19244175]; aflatoxin B1 [PMID 27153756]; aldehyde [PMID 25014914]; all-trans-retinoic acid [PMID 21934132]; benzene [PMID 19162166]; bisphenol A [PMID 20678512, 25181051]; butanal [PMID 26079696]; caffeine [PMID 35688186]; carmustine [PMID 15980968]; cisplatin [PMID 23300844]; coumarin [PMID 35688186]; cyclosporin A [PMID 27989131]; disulfiram [PMID 24690739]; dorsomorphin [PMID 27188386]; entinostat [PMID 27188386]; ethyl methanesulfonate [PMID 23649840]; folic acid [PMID 27293554]; formaldehyde [PMID 23649840]; ivermectin [PMID 32959892]; methyl methanesulfonate [PMID 23649840]; methylmercury compound [PMID 18959786].
ASMTL is affected by nickel sulfate [PMID 22714537]; pentanal [PMID 26079696]; phenylmercury acetate [PMID 26272509, 27188386]; propanal [PMID 26079696]; sunitinib [PMID 31533062]; thimerosal [PMID 27188386]; trichostatin A [PMID 15901671, 28542535]; urethane [PMID 28818685]; valproic acid [PMID 15901671, 19101580, 23179753, 25716160, 27188386, 29154799]; vorinostat [PMID 17330099].